Curated chemical-gene interactions, Comparative Toxicogenomics Database
Organism: Felis catus

Interactions in context:
- BCHE protein results in increased hydrolysis of the compound (PMID 4631366, 4985882)
- Succinylcholine inhibits the reaction [BCHE protein results in increased hydrolysis of the compound] (PMID 4985882)

Compound: butyrylcholine (MeSH C017100)
